MNXR169745: 2-acyl-4-prenylphloroglucinol 6-prenyltransferase

Reaction: diphosphate + H(+) + colupulone = dimethylallyl diphosphate + deoxycohumulone
Mass and charge balanced.
Compounds:
- diphosphate (MNXM11; chebi:33019), HO7P2, charge -3, SMILES [H]OP(=O)([O-])OP(=O)([O-])[O-]
- H(+) (MNXM1; mnx:PROTON), H, charge 1, SMILES [H+]
- colupulone (MNXM736841; chebi:134349), C25H35O4, charge -1, SMILES CC(C)=CCC1=C(O)C(CC=C(C)C)(CC=C(C)C)C(=O)C(C(=O)C(C)C)=C1[O-]
- dimethylallyl diphosphate (MNXM132; chebi:57623), C5H9O7P2, charge -3, SMILES CC(C)=CCOP(=O)([O-])OP(=O)([O-])[O-]
- deoxycohumulone (MNXM8552; chebi:134353), C20H28O4, charge 0, SMILES CC(C)=CCC1=C(O)C(CC=C(C)C)=C(O)C(C(=O)C(C)C)=C1O
EC numbers: 2.5.1.137 (2-acyl-4-prenylphloroglucinol 6-prenyltransferase)

The same reaction in each source database:
- MetaCyc RXN-18449: prenyl diphosphate + deoxycohumulone => diphosphate + colupulone
- Rhea 51796: deoxycohumulone + dimethylallyl diphosphate = colupulone + diphosphate + H(+)
- ModelSEED rxn41812: DMAPP + deoxycohumulone = PPi + 2 H+ + colupulone
